Cfh PMID:20702729
Organism: Homo sapiens, Mus musculus
Type: Gene Ontology causal activity model
Gene products: CR1, Cfh

Steps, upstream to downstream:
1. activity of Cfh [PMID 20702729]
   is causally upstream of or within step 2 (complement activation) [PMID 20702729] (blood cells and in the glomerulus)

2. complement activation
   input: CR1 [PMID 20702729]

3. activity of Cfh [PMID 20702729]
   is causally upstream of or within step 4 (immune complex clearance) [PMID 20702729] (blood cells and in the glomerulus)

4. immune complex clearance
   input: CR1 [PMID 20702729]

5. activity of Cfh [PMID 20702729]
   is causally upstream of or within step 6 (organ or tissue specific immune response) [PMID 20702729] (blood cells and in the glomerulus)

6. organ or tissue specific immune response
   input: CR1 [PMID 20702729]

7. activity of Cfh [PMID 20702729]
   is causally upstream of or within step 8 (glomerulus development) [PMID 20702729] (blood cells and in the glomerulus)

8. glomerulus development
   input: CR1 [PMID 20702729]

9. activity of CR1 [PMID 20702729]
   is causally upstream of or within step 10 (complement activation) [PMID 20702729] (blood cells and in the glomerulus)

10. complement activation
   input: Cfh [PMID 20702729]

11. activity of CR1 [PMID 20702729]
   is causally upstream of or within step 12 (immune complex clearance) [PMID 20702729] (blood cells and in the glomerulus)

12. immune complex clearance
   input: Cfh [PMID 20702729]

13. activity of CR1 [PMID 20702729]
   is causally upstream of or within step 14 (organ or tissue specific immune response) [PMID 20702729] (blood cells and in the glomerulus)

14. organ or tissue specific immune response
   input: Cfh [PMID 20702729]

15. activity of CR1 [PMID 20702729]
   is causally upstream of or within step 16 (glomerulus development) [PMID 20702729] (blood cells and in the glomerulus)

16. glomerulus development
   input: Cfh [PMID 20702729]